MNXR105690: Y+LAT2 Utilized transport

Reaction: L-alanine (MNXM1105732) [side 1] + Na(+) (MNXM27) [side 2] + L-phenylalanine (MNXM741664) [side 2] = L-alanine (MNXM1105732) [side 2] + Na(+) (MNXM27) [side 1] + L-phenylalanine (MNXM741664) [side 1]
Mass and charge balanced. Transport between compartments.

The same reaction in each source database:
- BiGG r1763 (Y+LAT2 Utilized transport): Sodium [cytosol] + L-Phenylalanine [cytosol] + L-Alanine [extracellular] = L-Alanine [cytosol] + Sodium [extracellular] + L-Phenylalanine [extracellular]
- VMH r1763: Sodium [extracellular] + L-alanine [cytosol] + L-phenylalanine [extracellular] => Sodium [cytosol] + L-alanine [extracellular] + L-phenylalanine [cytosol]
